EC 1.13.11.33: arachidonate 15-lipoxygenase (BRENDA) (part 1 of 9)
Reaction: arachidonate + O2 = (5Z,8Z,11Z,13E)-(15S)-15-hydroperoxyicosa-5,8,11,13-tetraenoate
Class: Oxidoreductases > Acting on single donors with incorporation of molecular oxygen (oxygenases) > With incorporation of two atoms of oxygen
Synonyms: 12/15 lipoxygenase, 12/15-lipoxygenase, 12/15-LO, 12/15-LOX, 12/15LO, 15(S)-lipoxygenase-1, 15-hLO, 15-hLO-1, 15-hLO-2, 15-lipoxygenase, 15-lipoxygenase 1, 15-lipoxygenase 2, 15-lipoxygenase type 1, 15-lipoxygenase type 2, 15-lipoxygenase type-1, 15-lipoxygenase-1, 15-lipoxygenase-2, 15-lipoxygenase-I, 15-LO, 15-LO-1, 15-LO-2, 15-LO-I, 15-LOX, 15-LOX type 1, 15-LOX-1, 15-LOX-2, 15-LOX-A, 15-LOX2, 15-rLO, 15-rLO-1, 15-sLO, 15LO1, 15S-lipoxygenase, 15S-LOX1, Alox15, ALOX15-2, ALOX15B, arachidonate 12/15-lipoxygenase, arachidonate 15-lipoxygenase, arachidonate 15-lipoxygenase-1, arachidonic acid 15-lipoxygenase, arachidonic acid 15-lipoxygenase-1, cardiac 12/15-LOX, endothelial 15-lipoxygenase-1, epidermis-type 15-LOX, human prostate epithelial 15-lipoxygenase-2, linoleic acid omega-6-lipoxygenase, lipoxygenase L-1, lipoxygenase-1, LO-1, LOX-1, LOX2, LOX2:Hv:1, LoxA, More, omega-6 lipoxygenase, oxygenase, arachidonate 15-lip-, reticulocyte 15-lipoxygenase-1, reticulocyte 15-LOX, reticulocyte-type 15-human lipoxygenase, reticulocyte-type 15-lipoxygenase, reticulocyte-type 15-LO-1, reticulocyte-type of 15-LOX-1, SLO, soybean 15-lipoxygenase, soybean lipoxygenase-3
KEGG pathways: Arachidonic acid metabolism; Linoleic acid metabolism
MetaCyc pathways: alpha-linolenate metabolites biosynthesis; anandamide lipoxygenation; arachidonate metabolites biosynthesis; di-homo-gamma-linolenate metabolites biosynthesis; divinyl ether biosynthesis II; docosahexaenoate metabolites biosynthesis; icosapentaenoate metabolites biosynthesis; linoleate metabolites biosynthesis; lipoxin biosynthesis; peptido-conjugates in tissue regeneration biosynthesis; protectin biosynthesis; resolvin D biosynthesis; traumatin and (Z)-3-hexen-1-yl acetate biosynthesis
BRENDA pathways: arachidonic acid metabolism

Lin, B.B.; Lin, Y.S. Selective inhibition activity on 15-lipoxygenase of squalene isolated from Prunus persica (L.) Batsch (1992), Chem. Express, 7, 297-300.
Organisms: Prunus persica
Substrates and products: arachidonate + O2 -> (5Z,8Z,11Z,13E)-(15S)-15-hydroperoxyeicosa-5,8,11,13-tetraenoate
Inhibitors (-): squalene (IC50 is 0.0012 mM)
IC50: 0.0012 mM for squalene (IC50 is 0.0012 mM)
Source tissue: leaf

Ford-Hutchinson, A.W. Arachidonate 15-lipoxygenase; characteristics and potential biological significance (1991), Eicosanoids, 4, 65-74.
Organisms: Homo sapiens, Oryctolagus cuniculus
Substrates and products: arachidonate + O2 -> (5Z,8Z,11Z,13E)-(15S)-15-hydroperoxyeicosa-5,8,11,13-tetraenoate [Homo sapiens, Oryctolagus cuniculus]
Metals and ions: Iron [Homo sapiens]; Iron (contains iron) [Oryctolagus cuniculus]
Localisation: cytosol [Homo sapiens]
Source tissue: eosinophil [Homo sapiens]; leukocyte [Homo sapiens, Oryctolagus cuniculus]; respiratory epithelium [Homo sapiens]; reticulocyte [Homo sapiens, Oryctolagus cuniculus]
Post-translational modification: glycoprotein [Homo sapiens, Oryctolagus cuniculus]

Kuehn, H.; Hayess, K.; Holzhuetter, H.G.; Zablotzki, D.A.; Myagkova, G.I.; Schewe, T. Inactivation of 15-lipoxygenases by acetylenic fatty acids (1991), Biomed. Biochim. Acta, 50, 835-839.
Organisms: Glycine max, Oryctolagus cuniculus
Substrates and products: arachidonate + O2 -> (5Z,8Z,11Z,13E)-(15S)-15-hydroperoxyeicosa-5,8,11,13-tetraenoate [Oryctolagus cuniculus, Glycine max]
Inhibitors (-): 4,7,10,13-eicosatetraenoic acid [Glycine max, Oryctolagus cuniculus]; 5,8,11,14,17-eicosapentaenoic acid [Glycine max, Oryctolagus cuniculus]; 5,8,11,14-eicosatetraenoic acid [Glycine max, Oryctolagus cuniculus]; 7,10,13-eicosatrienoic acid [Glycine max, Oryctolagus cuniculus]; 8,11,14-eicosatrienoic acid [Glycine max, Oryctolagus cuniculus]
Source tissue: reticulocyte [Oryctolagus cuniculus]

Luther, H.; Jordanov, D.; Ludwig, P.; Schewe, T. Inhibition of rabbit erythroid 15-lipoxygenase and sheep vesicular gland prostaglandin H synthase by gallic esters (1991), Pharmazie, 46, 134-136.
Organisms: Oryctolagus cuniculus
Substrates and products: arachidonate + O2 -> (5Z,8Z,11Z,13E)-(15S)-15-hydroperoxyeicosa-5,8,11,13-tetraenoate
Inhibitors (-): 5,8,11,14-eicosatetraenoic acid; decyl gallate; ethyl gallate; methyl gallate; n-butyl gallate; n-propyl gallate; n-tetradecyl gallate; nordihydroguaiaretic acid; octyl gallate
Source tissue: reticulocyte

Izumi, T.; Radmark, O.; Joernvall, H.; Samuelsson, B. Purification of two forms of arachidonate 15-lipoxygenase from human leukocytes (1991), Eur. J. Biochem., 202, 1231-1238.
Organisms: Homo sapiens
Substrates and products: arachidonate + O2 -> (5Z,8Z,11Z,13E)-(15S)-15-hydroperoxyeicosa-5,8,11,13-tetraenoate (product: and small amounts of (5Z,8Z,10E,14Z)-12-hydro(pero)xy-5,8,10,14-icosatetraenoic acid)
Source tissue: eosinophil (peak-I 15 lipoxygenase is the predominant enzyme form); leukocyte; neutrophil (peak-II 15 lipoxygenase is the predominant enzyme form)
Subunits: x * 74000, SDS-PAGE
Molecular weight: 74000 Da (x * 74000, SDS-PAGE)
pH optimum: 6.8-7.2
Purification: two enzyme forms

Nichols, R.C.; Vanderhoek, J.Y. Calcium regulation of the human PMN cytosolic 15-lipoxygenase (1991), Biochim. Biophys. Acta, 1085, 77-81.
Organisms: Homo sapiens
Substrates and products: arachidonate + O2 -> (5Z,8Z,11Z,13E)-(15S)-15-hydroperoxyeicosa-5,8,11,13-tetraenoate
Metals and ions: Ca2+ (enhances activity, reversible by EGTA, inhibited by phosphatidyl serine and phosphatidyl choline)
Localisation: cytosol
Source tissue: leukocyte (polymorphonuclear)

German, J.B.; Creveling, R.K. Identification and characterization of a 15-lipoxygenase from fish gills (1990), J. Agric. Food Chem., 38, 2144-2147.
Organisms: Oncorhynchus mykiss
Substrates and products: arachidonate + O2 -> (5Z,8Z,11Z,13E)-(15S)-15-hydroperoxyeicosa-5,8,11,13-tetraenoate; eicosatrienoic acid + O2 -> ?
KM: 0.025 mM for arachidonic acid
Source tissue: gill
Molecular weight: 70000 Da (gel filtration)

Izumi, T.; Radmark, O.; Samuelsson, B. Purification of 15-lipoxygenase from human keukocytes, evidence for the presebce of isozymes (1990), Adv. Prostaglandin Thromboxane Leukot. Res., 21, 101-104.
Organisms: Homo sapiens
Substrates and products: arachidonate + O2 -> (5Z,8Z,11Z,13E)-(15S)-15-hydroperoxyeicosa-5,8,11,13-tetraenoate
Source tissue: eosinophil; leukocyte (2 isoenzymes detected in leukocytes, the minor isoenzyme is enriched in leukocytes from an eosinophilic patient)

Sloane, D.L.; Browner, M.F.; Dauter, Z.; Wilson, K.; Fletterick, R.J.; Sigal, E. Purification and crystallization of 15-lipoxygenase from rabbit reticulocytes (1990), Biochem. Biophys. Res. Commun., 173, 507-513.
Organisms: Oryctolagus cuniculus
Substrates and products: arachidonate + O2 -> (5Z,8Z,11Z,13E)-(15S)-15-hydroperoxyeicosa-5,8,11,13-tetraenoate
Source tissue: reticulocyte
Crystal structure: crystals are grown by vapor diffusion method from concentrated solutions of the protein in sodium phosphate buffer, pH 7.0

Sigal, E.; Grunberger, D.; Highland, E.; Gross, C.; Dixon, R.A.F.; Craik, C.S. Expression of cloned human reticulocyte 15-lipoxygenase and immunological evidence that 15-lipoxygenases of different cell types are related (1990), J. Biol. Chem., 265, 5113-5120.
Organisms: Homo sapiens
Substrates and products: arachidonate + O2 -> (5Z,8Z,11Z,13E)-(15S)-15-hydroperoxyeicosa-5,8,11,13-tetraenoate (product: 15-hydroxyeicosatetraenoic acid and 12-hydroxyeicosatetraenoic acid in a ratio of 8.6:1); linoleic acid + O2 -> 13-hydroxylinoleic acid
Inhibitors (-): 5,8,11,14-Eicosatetraynoic acid; eicosatetraynoic acid
Source tissue: reticulocyte
Cloning: expression in a human osteosarcoma cell line, expression of a CheY-15-lipoxygenase fusion protein in Escherichia coli

Sigal, E.; Grunberger, D.; Cashman, J.R.; Craik, C.S.; Caughey, G.H.; Nadel, J.A. Arachidonate 15-lipoxygenase from human eosinophil-enriched leukocytes: partial purification and properties (1988), Biochem. Biophys. Res. Commun., 150, 376-383.
Organisms: Homo sapiens
Substrates and products: arachidonate + O2 -> (5Z,8Z,11Z,13E)-(15S)-15-hydroperoxyeicosa-5,8,11,13-tetraenoate
Activators (+): phosphatidylcholine (stimulates)
Inhibitors (-): ATP
KM: 0.068 mM for arachidonic acid
Specific activity: 2.125 µmol/min/mg
Source tissue: eosinophil (15-lipoxygenase activity is 100fold greater in eosinophils than in neutrophils); leukocyte (eosinophil-enriched leukocytes)
pH optimum: 7-8.5
Purification: partial

Sigal, E.; Craik, C.S.; Dixon, R.A.F.; Nadel, J.A. Cloning and expression of human arachidonate 15-lipoxygenase (1989), Trans. Assoc. Am. Physicians, 102, 176-184.
Organisms: Homo sapiens
Substrates and products: arachidonate + O2 -> (5Z,8Z,11Z,13E)-(15S)-15-hydroperoxyeicosa-5,8,11,13-tetraenoate
Source tissue: eosinophil; leukocyte (eosinophil-enriched leukocytes)

Sigal, E.; Grunberger, D.; Craik, C.S.; Caughey, G.H.; Nadel, J.A. Arachidonate 15-lipoxygenase (omega-6 lipoxygenase) from human leukocytes. Purification and structural homology to other mammalian lipoxygenases (1988), J. Biol. Chem., 263, 5328-5332.
Organisms: Homo sapiens
Substrates and products: arachidonate + O2 -> (5Z,8Z,11Z,13E)-(15S)-15-hydroperoxyeicosa-5,8,11,13-tetraenoate
Source tissue: eosinophil; leukocyte (eosinophil-enriched leukocytes)
Subunits: x * 70000, SDS-PAGE
Molecular weight: 70000 Da (x * 70000, SDS-PAGE)
Stability: frozen at -70°C and thawed with recovery of activity

Burrall, B.A.; Cheung, M.; Chiu, A.; Goetzel, E.J. Enzymatic properties of the 15-lipoxygenase of human cultured keratinocytes (1988), J. Invest. Dermatol., 91, 294-297.
Organisms: Homo sapiens
Substrates and products: arachidonate + O2 -> (5Z,8Z,11Z,13E)-(15S)-15-hydroperoxyeicosa-5,8,11,13-tetraenoate; linoleic acid + O2 -> 13-hydroxylinoleic acid
Metals and ions: Ca2+ (optimal activity at 2 mM or above)
Inhibitors (-): 5,8,11,14-Eicosatetraynoic acid (0.0009 mM, 50% inhibition); nordihydroguaiaretic acid (0.002 mM, 50% inhibition)
KM: 0.0095 mM for linoleic acid; 0.0106 mM for arachidonic acid
Localisation: cytosol
Source tissue: keratinocyte (neonatal foreskin cultured keratinocytes)
pH optimum: 6.7-7.3

Soberman, R.J.; Harper, T.W.; Betteridge, D.; Lewis, R.A.; Austen, K.F. Characterization and separation of the arachidonic acid 5-lipoxygenase and linoleic acid omega-6 lipoxygenase (arachidonic acid 15-lipoxygenase) of human polymorphonuclear leukocytes (1985), J. Biol. Chem., 260, 4508-4515.
Organisms: Homo sapiens
Substrates and products: arachidonate + O2 -> (5Z,8Z,11Z,13E)-(15S)-15-hydroperoxyeicosa-5,8,11,13-tetraenoate (product: 15-hydroperoxy-5,8,11,13-eicosatetraenoic acid + 15-hydroxy-5,8,11,13-eicosatetraenoic acid); linoleic acid + O2 -> 13-hydroxylinoleic acid (product: 13-hydroperoxy-9,11-octadecadienoic acid + 13-hydroxy-9,11-octadecadienoic acid)
Metals and ions: Ca2+ (50% of maximal activity at 0.1 mM Ca2+ in presence of 5 mM EGTA)
KM: 0.0631 mM for arachidonic acid; 0.0772 mM for linoleic acid
Localisation: cytosol
Source tissue: leukocyte (polymorphonuclear)
pH optimum: 6.5

Rapoport, S.M.; Schewe, T.; Wiesner, R.; Halangk, W.; Ludwig, P.; Janicke-Hoehne, M.; Tannert, C.; Hiebsch, C.; Klatt, D. The lipoxygenase of reticulocytes. Purification, characterization and biological dynamics of the lipoxygenase; its identity with the respiratory inhibitors of the reticulocyte (1979), Eur. J. Biochem., 96, 545-561.
Organisms: Oryctolagus cuniculus
Substrates and products: arachidonate + O2 -> (5Z,8Z,11Z,13E)-(15S)-15-hydroperoxyeicosa-5,8,11,13-tetraenoate
Metals and ions: Iron (contains 1.76 mol of iron per mol of enzyme)
Source tissue: reticulocyte (reticulocyte-rich anaemic blood cells)
Post-translational modification: glycoprotein (contains 4.6% neutral sugar)
Molecular weight: 78000 Da (sucrose density gradient centrifugation, analytical ultracentrifugation)

Jung, G.; Yang, D.C.; Nakao, A. Oxygenation of phosphatidylcholine by human polymorphonuclear leukocyte 15-lipoxygenase (1985), Biochem. Biophys. Res. Commun., 130, 559-566.
Organisms: Homo sapiens
Substrates and products: arachidonate + O2 -> (5Z,8Z,11Z,13E)-(15S)-15-hydroperoxyeicosa-5,8,11,13-tetraenoate
Source tissue: leukocyte (polymorphonuclear)

Narumiya, S.; Salmon, J.A. Arachidonic acid-15-lipoxygenase from rabbit peritoneal polymorphonuclear leukocytes (1982), Methods Enzymol., 86, 45-48.
Organisms: Oryctolagus cuniculus
Natural substrates and products: arachidonate + O2 -> (5Z,8Z,11Z,13E)-(15S)-15-hydroperoxyeicosa-5,8,11,13-tetraenoate (first step in biotransformation of arachidonic acid to the 15-series of leukotrienes, reaction is involved in inactivation of slow-reacting substrances of anaphylaxis)
Substrates and products: arachidonate + O2 -> (5Z,8Z,11Z,13E)-(15S)-15-hydroperoxyeicosa-5,8,11,13-tetraenoate (product: and nonenzymatic production of 15-hydroxy-5,8,11,13-eicosatetraenoic acid, 15-keto-5,8,11,13-eicosatetraenoic acid, 13-hydroxy-14,15-epoxy-5,8,11-eicosatrienoic acid and 11,14,15-trihydroxy-5,8,12-eicosatrienoic acid)
Metals and ions: Ca2+ (activates reaction with crude extract); Mg2+ (activates reaction with crude extract); Mn2+ (activates reaction with crude extract)
Inhibitors (-): 5,8,11,14-Eicosatetraynoic acid; BW755C; iodoacetamide (1.0 mM, 30% inhibition); PCMB (0.1 mM, 30% inhibition)
KM: 0.028 mM for arachidonic acid
Specific activity: 93.5 µmol/min/mg
Source tissue: leukocyte (peritoneal polymorphonuclear leukocytes)
Molecular weight: 61000 Da (gel filtration)
pH optimum: 6.5
pH stability: 7 (24 h, 30% loss of activity)
Stability: repeated freezing and thawing causes a considerable loss of activity
Storage: -40°C, 1 month, 60% loss of activity

Doerge, D.R.; Corbett, M.D. An arachidonic acid-specific lipoxygenase from the gorgonian coral Pseudoplexaura porosa (1982), Experientia, 38, 901-902.
Organisms: Pseudoplexaura porosa
Substrates and products: arachidonate + O2 -> (5Z,8Z,11Z,13E)-(15S)-15-hydroperoxyeicosa-5,8,11,13-tetraenoate; linoleic acid + O2 -> 13-hydroxylinoleic acid
KM: 0.0038 mM for arachidonic acid
Localisation: soluble
Purification: partial

Bryant, R.W.; Bailey, J.M.; Schewe, T.; Rapoport, S.M. Positional specificity of a reticulocyte lipoxygenase. Conversion of arachidonic acid to 15-S-hydroperoxy-eicosatetraenoic acid (1982), J. Biol. Chem., 257, 6050-6055.
Organisms: Oryctolagus cuniculus
Substrates and products: 11,14,17-eicosatrienoic acid + O2 -> 15-hydroperoxy-11,13,17-eicosatrienoic acid; 8,11,14-eicosatrienoic acid + O2 -> 15-hydroperoxy-8,11,13-eicosatrienoic acid; arachidonate + O2 -> (5Z,8Z,11Z,13E)-(15S)-15-hydroperoxyeicosa-5,8,11,13-tetraenoate
Inhibitors (-): 5,8,11,14-Eicosatetraynoic acid
Source tissue: reticulocyte

Sloane, D.L.; leung, R.; Craik, C.S.; Sigal, E. A primary determinant for lipoxygenase positional specificity (1991), Nature, 354, 149-1152.
Organisms: Homo sapiens
Natural substrates and products: arachidonate + O2 -> (5Z,8Z,11Z,13E)-(15S)-15-hydroperoxyeicosa-5,8,11,13-tetraenoate (the enzyme is implicated in inflammatory disorders, 15-lipoxygenase is induced in atherosclerosis and can oxidize low-density lipoprotein to its atherogenic form)
Substrates and products: arachidonate + O2 -> (5Z,8Z,11Z,13E)-(15S)-15-hydroperoxyeicosa-5,8,11,13-tetraenoate (product: ratio of 15-lipoxygenation to 12-lipoxygenation is 9:1 for the wild-type enzyme and the mutant enzymes V104I, L397M and Q431R. The ratio of 15-lipoxygenation to 12-lipoxygenation is 1:1 for the mutant enzymes V104/L397M/M418V/Q431R, L397M/M418V/Q431R, L397M/M418V and M418V)
Variants: L397M (ratio of 15-lipoxygenation to 12-lipoxygenation is 9:1 for the wild-type enzyme and the mutant enzymes V104I, L397M and Q431R); L397M/M418V (the ratio of 15-lipoxygenation to 12-lipoxygenation is 1:1 for the mutant enzymes V104/L397M/M418V/Q431R, L397M/M418V/Q431R, L397M/M418V and M418V, compared to 9:1 for the wild-type enzyme); L397M/M418V/Q431R (the ratio of 15-lipoxygenation to 12-lipoxygenation is 1:1 for the mutant enzymes V104/L397M/M418V/Q431R, L397M/M418V/Q431R, L397M/M418V and M418V, compared to 9:1 for the wild-type enzyme); M418V (the ratio of 15-lipoxygenation to 12-lipoxygenation is 1:1 for the mutant enzymes V104/L397M/M418V/Q431R, L397M/M418V/Q431R, L397M/M418V and M418V, compared to 9:1 for the wild-type enzyme); Q431R (ratio of 15-lipoxygenation to 12-lipoxygenation is 9:1 for the wild-type enzyme and the mutant enzymes V104I, L397M and Q431R); V104/L397M/M418V/Q431R (the ratio of 15-lipoxygenation to 12-lipoxygenation is 1:1 for the mutant enzymes V104/L397M/M418V/Q431R, L397M/M418V/Q431R, L397M/M418V and M418V, compared to 9:1 for the wild-type enzyme); V104I (ratio of 15-lipoxygenation to 12-lipoxygenation is 9:1 for the wild-type enzyme and the mutant enzymes V104I, L397M and Q431R)

Borngraber, S.; Grabenhorst, E.; Anton, M.; Conradt, H.; Kuhn, H. Intra- and extracellular expression of rabbit reticulocyte 15-lipoxygenase in the baculovirus/insect cell system (1998), Protein Expr. Purif., 14, 237-246.
Organisms: Oryctolagus cuniculus
Substrates and products: arachidonate + O2 -> (5Z,8Z,11Z,13E)-(15S)-15-hydroperoxyeicosa-5,8,11,13-tetraenoate
Metals and ions: Iron (contains 1 mol of non-heme iron per mol of enzyme)
Subunits: x * 75000, SDS-PAGE
Molecular weight: 75000 Da (x * 75000, SDS-PAGE)
Cloning: expression in the baculovirus/insect cell system, expression as intracellular enzyme and after fusion with a signal peptide as export protein in High Five cells
Purification: three isoenzymes

Kuehn, H.; Heydeck, D.; Brinckman, R.; Trebus, F. Regulation of cellular 15-lipoxygenase activity on pretranslational, translational, and posttranslational levels (1999), Lipids, 34, S273-S279.
Organisms: Homo sapiens, Mus musculus, Oryctolagus cuniculus, Rattus norvegicus
Natural substrates and products: arachidonate + O2 -> (5Z,8Z,11Z,13E)-(15S)-15-hydroperoxyeicosa-5,8,11,13-tetraenoate (the enzyme is regulated pretranslational, translational and posttranslational) [Mus musculus, Homo sapiens, Rattus norvegicus, Oryctolagus cuniculus]; arachidonate + O2 -> (5Z,8Z,11Z,13E)-(15S)-15-hydroperoxyeicosa-5,8,11,13-tetraenoate (induction of experimental anemia leads to a systemic up-regulation of 12/15-lipoxygenases expression) [Mus musculus, Rattus norvegicus, Oryctolagus cuniculus]
Substrates and products: arachidonate + O2 -> (5Z,8Z,11Z,13E)-(15S)-15-hydroperoxyeicosa-5,8,11,13-tetraenoate [Mus musculus, Homo sapiens, Rattus norvegicus, Oryctolagus cuniculus]
Metals and ions: Ca2+ [Homo sapiens]; Ca2+ (for maximal intracellular activity, 12/15-lipoxygenases require a rise in cytosolic calcium concentration inducing a translocation of the enzyme from the cytosol to cellular membranes) [Oryctolagus cuniculus]
Inhibitors (-): 13S-hydroperoxy-9E,11E-octadecydienoic acid (rapidly inactivates) [Oryctolagus cuniculus]
Source tissue: reticulocyte [Homo sapiens, Oryctolagus cuniculus]

Walther, M.; Holzhutter, H.G.; Kuban, R.J.; Wiesner, R.; Rathmann, J.; Kuhn, H. The inhibition of mammalian 15-lipoxygenases by the anti-inflammatory drug ebselen: dual-type mechanism involving covalent linkage and alteration of the iron ligand sphere (1999), Mol. Pharmacol., 56, 196-203.
Organisms: Oryctolagus cuniculus
Substrates and products: arachidonate + O2 -> (5Z,8Z,11Z,13E)-(15S)-15-hydroperoxyeicosa-5,8,11,13-tetraenoate; linoleic acid + O2 -> 13-hydroxylinoleic acid
Metals and ions: Iron (contains 0.95 mol of iron per mol of enzyme)
Inhibitors (-): 4-nitrocatechol (IC50: 0.0046 mM); 5,8,11,14-eicosatetraenoic acid (IC50: 0.00012 mM); ebselen (i.e. 2-phenyl-1,2-benzisoselenazol-3(2H)-one, irreversible inhibition, IC50: 0.00006 mM); linoleic acid; N,2-dihydroxybenzamide (IC50: 0.057 mM); nordihydroguaiaretic acid (IC50: 0.0005 mM); PD 146 176 (IC50: 0.00038 mM); tert-butylhydroxyanisol (IC50: 0.16 mM)
Ki: 0.0041 mM for linoleic acid
IC50: 0.00006 mM for ebselen (i.e. 2-phenyl-1,2-benzisoselenazol-3(2H)-one, irreversible inhibition, IC50: 0.00006 mM); 0.00012 mM for 5,8,11,14-eicosatetraenoic acid (IC50: 0.00012 mM); 0.00038 mM for PD 146 176 (IC50: 0.00038 mM); 0.0005 mM for nordihydroguaiaretic acid (IC50: 0.0005 mM); 0.0046 mM for 4-nitrocatechol (IC50: 0.0046 mM); 0.057 mM for N,2-dihydroxybenzamide (IC50: 0.057 mM); 0.16 mM for tert-butylhydroxyanisol (IC50: 0.16 mM)
Source tissue: reticulocyte

Reddy, N.; Everhart, A.; Eling, T.; Glasgow, W. Characterization of a 15-lipoxygenase in human breast carcinoma BT-20 cells: stimulation of 13-HODE formation by TGFa/EGF (1997), Biochem. Biophys. Res. Commun., 231, 111-116.
Organisms: Homo sapiens
Substrates and products: arachidonate + O2 -> (5Z,8Z,11Z,13E)-(15S)-15-hydroperoxyeicosa-5,8,11,13-tetraenoate; linoleic acid + O2 -> 13-hydroxylinoleic acid
Inhibitors (-): nordihydroguaiaretic acid
Source tissue: BT-20 cell (breast carcinoma BT-20 cells)

Kuehn, H.; Barnett, J.; Grunberger, D.; Baecker, P.; Chow, J.; Nguyen, B.; Bursztyn-Pettegrew, H.; Chan, H.; Sigal, E. Overexpression, purification and characterization of human recombinant 15-lipoxygenase (1993), Biochim. Biophys. Acta, 1169, 80-89.
Organisms: Homo sapiens
Substrates and products: arachidonate + O2 -> (5Z,8Z,11Z,13E)-(15S)-15-hydroperoxyeicosa-5,8,11,13-tetraenoate (product: formation of 15S-hydroxyeicosatetraenoic acid and 12S-hydroxyeicosatetraenoic acid in a ratio of 12:1, double oxygenation products 14R,15S-dihydroxyeicosatetraenoic acid and various 8,15-dihydroxyeicosatetraenoic acids are also produced); linoleic acid + O2 -> 13-hydroxylinoleic acid
Metals and ions: Fe2+ (addition in a molar excess, more than 50:1 purified protein:Fe2+, leads to a 3fold increase in the specific activity); Iron (the recombinant enzyme contains a variable amount of iron, often as low as 0.2 mol per mol of enzyme)
Inhibitors (-): 5,8,11,14-Eicosatetraynoic acid (inhibits reaction of linoleic acid); the enzyme undergoes suicidal inactivation, during fatty acid oxygenation; nordihydroguaiaretic acid
KM: 0.003 mM for linoleic acid; 0.012 mM for arachidonic acid
Localisation: cytosol
Post-translational modification: glycoprotein (contains 5% carbohydrate)
Subunits: x * 72000, SDS-PAGE; x * 74727, electrospray mass spectrometry
Molecular weight: 72000 Da (x * 72000, SDS-PAGE); 74727 Da (x * 74727, electrospray mass spectrometry)
pH optimum: 7
Stability: repeated freeze thawing especially in the absence of gylcerol results in 60% reduction of specific activity
Storage: -70°C, 5% glycerol, stable for more than 6 months
Cloning: expression to high levels, approximately 20% of cellular protein, in a baculovirus/insect cell expression system

Liminga, M.; Hornsten, L.; Sprecher, H.W.; Oliw, E.H. Arachidonate 15-lipoxygenase in human corneal epithelium and 12- and 15-lipoxygenases in bovine corneal epithelium: comparison with other bovine 12-lipoxygenases (1994), Biochim. Biophys. Acta, 1210, 288-296.
Organisms: Bos taurus, Homo sapiens
Substrates and products: arachidonate + O2 -> (5Z,8Z,11Z,13E)-(15S)-15-hydroperoxyeicosa-5,8,11,13-tetraenoate [Homo sapiens, Bos taurus]
Localisation: cytosol [Homo sapiens, Bos taurus]
Source tissue: corneal epithelium [Homo sapiens, Bos taurus]

Tang, S.; Bhatia, B.; Maldonado, C.J.; Yang, P.; Newman, R.A.; Liu, J.; Chandra, D.; Traag, J.; Klein, R.D.; Fischer, S.M.; Chopra, D.; Shen, J.; Zhau, H.E.; Chung, L.W.K.; Tang, D.G. Evidence that arachidonate 15-lipoxygenase 2 is a negative cell cycle regulator in normal prostate epithelial cells (2002), J. Biol. Chem., 277, 16189-16201.
Organisms: Homo sapiens
Protein: ALOX15B (O15296)
Natural substrates and products: arachidonate + O2 -> (5Z,8Z,11Z,13E)-(15S)-15-hydroperoxyeicosa-5,8,11,13-tetraenoate (15-lipoxygenase 2 is a negative cell cycle regulator in normal prostate epithelial cells, it could be a suppressor of prostate cancer development, which functions by restricting cell cycle progression)
Substrates and products: arachidonate + O2 -> (5Z,8Z,11Z,13E)-(15S)-15-hydroperoxyeicosa-5,8,11,13-tetraenoate
Source tissue: prostate (15-lipoxygenase 2, 15-LOX2, is down-regulated in prostate cancers compared with normal and benign prostate tissues)

Kilty, I.; Logan, A.; Vickers, P.J. Differential characteristics of human 15-lipoxygenase isozymes and a novel splice variant of 15S-lipoxygenase (1999), Eur. J. Biochem., 266, 83-93.
Organisms: Homo sapiens
Natural substrates and products: arachidonate + O2 -> (5Z,8Z,11Z,13E)-(15S)-15-hydroperoxyeicosa-5,8,11,13-tetraenoate (alternative splicing of 15S-lipoxygenase provides a further level of regulation of fatty acid metabolism)
Substrates and products: arachidonate + O2 -> (5Z,8Z,11Z,13E)-(15S)-15-hydroperoxyeicosa-5,8,11,13-tetraenoate; linoleic acid + O2 -> 13-hydroxylinoleic acid; lipoic acid + O2 <=> ?
Metals and ions: Iron (nonheme iron dioxygenase)
KM: 0.01 mM for lipoic acid (splice variant 15-LOb1); 0.025 mM for arachidonic acid (splice variant 15-LOb1); 1.1 mM for arachidonic acid (splice variant 15-LOb2)
Source tissue: lung; lymph node; lymphocyte; ovary; prostate; spinal cord
Cloning: isoenzyme 15S-LOb and a splice variant of 15-LOb, baculovirus/insect cell expression system

Mogul, R.; Johansen, E.; Holman, T.R. Oleyl sulfate reveals allosteric inhibition of soybean lipoxygenase-1 and human 15-lipoxygenase (2000), Biochemistry, 39, 4801-4807.
Organisms: Homo sapiens
Substrates and products: arachidonate + O2 -> (5Z,8Z,11Z,13E)-(15S)-15-hydroperoxyeicosa-5,8,11,13-tetraenoate
Inhibitors (-): (Z)-9-octadecenyl sulfate (allosteric inhibition)

Schewe, T. 15-Lipoxygenase-1: A prooxidant enzyme (2002), Biol. Chem., 383, 365-374.
Organisms: Homo sapiens, Oryctolagus cuniculus
Natural substrates and products: arachidonate + O2 -> (5Z,8Z,11Z,13E)-(15S)-15-hydroperoxyeicosa-5,8,11,13-tetraenoate (catalyzes enzymatic lipid peroxidation in complex biological structures via direct dioxygenation of phospholipids and cholesterol esters of biomembranes and plasma lipoproteins) [Homo sapiens, Oryctolagus cuniculus]
Substrates and products: arachidonate + O2 -> (5Z,8Z,11Z,13E)-(15S)-15-hydroperoxyeicosa-5,8,11,13-tetraenoate [Homo sapiens, Oryctolagus cuniculus]
Metals and ions: Iron (the iron is liganded by four histidines at positions 361, 366, 541 and 545 asell as the C-terminal isoleucine) [Oryctolagus cuniculus]
Source tissue: reticulocyte [Homo sapiens, Oryctolagus cuniculus]

MacMillan, D.K.; Hill, E.; Sala, A.; Sigal, E.; Shuman, T.; Henson, P.M.; Murphy, R.C. Eosinophil 15-lipoxygenase is a leukotriene A4 synthase (1994), J. Biol. Chem., 269, 26663-26668.
Organisms: Homo sapiens
Substrates and products: arachidonate + O2 -> (5Z,8Z,11Z,13E)-(15S)-15-hydroperoxyeicosa-5,8,11,13-tetraenoate
Source tissue: eosinophil (eosinophil 15-lipoxygenase is a leukotriene A4 synthase); neutrophil (neutrophils do not express 15-lipoxygenase)

Sadik, C.D.; Sies, H.; Schewe, T. Inhibition of 15-lipoxygenases by flavonoids: structure-activity relations and mode of action (2003), Biochem. Pharmacol., 65, 773-781.
Organisms: Glycine max, Oryctolagus cuniculus
Substrates and products: linoleic acid + O2 -> ? [Oryctolagus cuniculus, Glycine max]
Inhibitors (-): 3,5,7-trihydroxy-2-(4-hydroxyphenyl)-4H-chromen-4-one (IC50: 0.05 mM) [Glycine max]; 3,5,7-trihydroxy-2-(4-hydroxyphenyl)-4H-chromen-4-one (IC50: 0.015 mM) [Oryctolagus cuniculus]; apigenin (IC50: 0.5 mM) [Glycine max]; apigenin (IC50: 0.18 mM) [Oryctolagus cuniculus]; baicalein (IC50: 0.035 mM) [Glycine max]; baicalein (IC50: 0.001 mM) [Oryctolagus cuniculus]; chrysin (IC50: 1 mM) [Oryctolagus cuniculus]; daidzein (IC50: 0.25 mM) [Glycine max]; daidzein (IC50: 0.43 mM) [Oryctolagus cuniculus]; epicatechin (IC50: 0.06 mM) [Oryctolagus cuniculus]; fisetin (IC50: 0.0035 mM) [Glycine max]; fisetin (IC50: 0.0018 mM) [Oryctolagus cuniculus]; flavone (IC50: 0.7 mM) [Glycine max]; flavone (IC50: 0.32 mM) [Oryctolagus cuniculus]; galangin (IC50: 0.2 mM) [Glycine max]; galangin (IC50: 0.045 mM) [Oryctolagus cuniculus]; genistein (IC50: 1 mM) [Glycine max]; genistein (IC50: 0.018 mM) [Oryctolagus cuniculus]; hesperetin (IC50: 0.09 mM) [Oryctolagus cuniculus]; luteolin (IC50: 0.003 mM) [Glycine max]; luteolin (IC50: 0.0006 mM) [Oryctolagus cuniculus]; morin (IC50: 0.018 mM) [Glycine max]; morin (IC50: 0.006 mM) [Oryctolagus cuniculus]; myricetin (IC50: 0.006 mM) [Glycine max]; myricetin (IC50: 0.018 mM) [Oryctolagus cuniculus]; naringenin (IC50: 0.25 mM) [Oryctolagus cuniculus]; quercetin (IC50: 0.0045 mM) [Glycine max]; quercetin (IC50: 0.004 mM) [Oryctolagus cuniculus]; rutin (IC50: 1 mM) [Oryctolagus cuniculus]; taxifolin (IC50: 1 mM) [Glycine max]; taxifolin (IC50: 0.025 mM) [Oryctolagus cuniculus]
IC50: 0.0006 mM for ABT-384 (IC50: 0.0006 mM) [Oryctolagus cuniculus]; 0.001 mM for baicalein (IC50: 0.001 mM) [Oryctolagus cuniculus]; 0.0018 mM for fisetin (IC50: 0.0018 mM) [Oryctolagus cuniculus]; 0.003 mM for ABT-384 (IC50: 0.003 mM) [Glycine max]; 0.0035 mM for fisetin (IC50: 0.0035 mM) [Glycine max]; 0.004 mM for quercetin (IC50: 0.004 mM) [Oryctolagus cuniculus]; 0.0045 mM for quercetin (IC50: 0.0045 mM) [Glycine max]; 0.006 mM for myricetin (IC50: 0.006 mM) [Glycine max]; 0.006 mM for morin (IC50: 0.006 mM) [Oryctolagus cuniculus]; 0.015 mM for 3,5,7-trihydroxy-2-(4-hydroxyphenyl)-4H-chromen-4-one (IC50: 0.015 mM) [Oryctolagus cuniculus]; 0.018 mM for genistein (IC50: 0.018 mM) [Oryctolagus cuniculus]; 0.018 mM for myricetin (IC50: 0.018 mM) [Oryctolagus cuniculus]; 0.018 mM for morin (IC50: 0.018 mM) [Glycine max]; 0.025 mM for taxifolin (IC50: 0.025 mM) [Oryctolagus cuniculus]; 0.035 mM for baicalein (IC50: 0.035 mM) [Glycine max]; 0.045 mM for galangin (IC50: 0.045 mM) [Oryctolagus cuniculus]; 0.05 mM for 3,5,7-trihydroxy-2-(4-hydroxyphenyl)-4H-chromen-4-one (IC50: 0.05 mM) [Glycine max]; 0.06 mM for epicatechin (IC50: 0.06 mM) [Oryctolagus cuniculus]; 0.09 mM for hesperetin (IC50: 0.09 mM) [Oryctolagus cuniculus]; 0.18 mM for apigenin (IC50: 0.18 mM) [Oryctolagus cuniculus]; 0.2 mM for galangin (IC50: 0.2 mM) [Glycine max]; 0.25 mM for naringenin (IC50: 0.25 mM) [Oryctolagus cuniculus]; 0.25 mM for daidzein (IC50: 0.25 mM) [Glycine max]; 0.32 mM for flavone (IC50: 0.32 mM) [Oryctolagus cuniculus]; 0.43 mM for daidzein (IC50: 0.43 mM) [Oryctolagus cuniculus]; 0.5 mM for apigenin (IC50: 0.5 mM) [Glycine max]; 0.7 mM for flavone (IC50: 0.7 mM) [Glycine max]; 1 mM for genistein (IC50: 1 mM) [Glycine max]; 1 mM for rutin (IC50: 1 mM) [Oryctolagus cuniculus]; 1 mM for chrysin (IC50: 1 mM) [Oryctolagus cuniculus]; 1 mM for taxifolin (IC50: 1 mM) [Glycine max]
Source tissue: reticulocyte [Oryctolagus cuniculus]
Names used: 15-lipoxygenase-1 [Glycine max]; lipoxygenase L-1 [Glycine max]; reticulocyte 15-lipoxygenase-1 [Oryctolagus cuniculus]

Segraves, E.N.; Holman, T.R. Kinetic investigations of the rate-limiting step in human 12- and 15-lipoxygenase (2003), Biochemistry, 42, 5236-5243.
Organisms: Homo sapiens
Substrates and products: arachidonate + O2 -> (5Z,8Z,10E,14Z)-(12S)-12-hydroperoxyicosa-5,8,10,14-tetraenoate; linoleic acid + O2 -> ? (4% of the activity with arachidonate)
KM: 4.2 mM for O2
kcat: 5.2 s-1 for O2; 10.2 s-1 for linoleic acid (pH 7.5, 20°C); 17.8 s-1 for linoleic acid (pH 7.5, 30°C)
Source tissue: reticulocyte
Stability: severe autoinactivation is observed at high substrate concentrations if the substrate is not HPLC-purified and stored at -80°C
Names used: 15-hLO

Vijayvergiya, C.; De Angelis, D.; Walther, M.; Kuhn, H.; Duvoisin, R.M.; Smith, D.H.; Wiedmann, M. High-level expression of rabbit 15-lipoxygenase induces collapse of the mitochondrial pH gradient in cell culture (2004), Biochemistry, 43, 15296-15302.
Organisms: Oryctolagus cuniculus
Natural substrates and products: 15-lipoxygenase is capable of disrupting the pH gradient maintained by mitochondria in living cells without additional factors specific for red blood cell development. Ectopic expression of 15-lipoxygenase leads to the collaps of the mitochondrial pH gradient in nonerythroid cells
Substrates and products: arachidonic acid + O2 -> (15S)-hydroperoxy-(5Z,8Z,11Z,13E)-eicosatetraenoic acid
Source tissue: reticulocyte
Names used: 15-lipoxygenase